Organism: Danio rerio
EC: 2.1.1.319
Specific function: S-adenosyl-L-methionine-dependent and membrane-associated arginine methyltransferase that can both catalyze the formation of omega-N monomethylarginine (MMA) and asymmetrical dimethylarginine (aDMA).
Domains: Methyltransf_25 (PF13649)

Associated metabolites:
Dimethylarginine

Gene Ontology:
Biological process: neuron development; chordate embryonic development; histone methylation; midbrain-hindbrain boundary development; peptidyl-arginine methylation; peptidyl-arginine methylation, to asymmetrical-dimethyl arginine; protein homooligomerization; dendrite morphogenesis; protein methylation
Cellular component: anchored component of the cytoplasmic side of the plasma membrane; plasma membrane
Molecular function: arginine N-methyltransferase activity; S-adenosyl-L-methionine binding; identical protein binding; S-adenosylmethionine-dependent methyltransferase activity; protein-arginine omega-N monomethyltransferase activity; protein-arginine omega-N asymmetric methyltransferase activity

References:
PMID 23594743, PMID 15475159

Protein: Protein arginine N-methyltransferase 8-B (gene PRMT8B, UniProt Q5RGQ2, HMDBP13353); also called Heterogeneous nuclear ribonucleoprotein methyltransferase-like protein 4, zfL3